2,3-dihydroxypyridine
Rattus norvegicus, Comparative Toxicogenomics Database, MeSH C035877

2,3-dihydroxypyridine results in decreased activity of protein:
- Tpo (PMID 26884060)
